Reaction: NADP+ + D-Talose <-> H+ + NADPH + D-Talono-1,4-lactone (SABIO-RK)

Azospirillum brasilense: L-arabinose 1-dehydrogenase [NAD(P)+] (EC 1.1.1.376), araA (Q53TZ2). Source: Cloning, expression, and characterization of bacterial L-arabinose 1-dehydrogenase involved in an alternative pathway of L-arabinose metabolism (PMID 16326697).
  NADP+ + D-Talose => H+ + NADPH + D-Talono-1,4-lactone; rate law Michaelis-Menten; pH 9, 30 °C; concentration(D-Talose) 0.001 to 0.01 M, Vmax 0.0002133 ± 3.333e-06 katal g^-1, kcat/Km(D-Talose) 1648 ± 6.667 M^-1 s^-1, kcat 9.667 ± 0.3667 s^-1, concentration(NADP+) 0.001 M, Km(D-Talose) 0.00587 ± 0.0002 M